crtc3 (ZFIN:ZDB-GENE-070712-2)
Organism: Danio rerio
Type: Gene Ontology causal activity model

Annotated activities:
- crtc3 acts causally upstream of or within response to hypoxia [mutant phenotype: PMID 25840431]